Intestinal FXR and TGR5 cross-talk in the regulation of GLP-1 secretion, hepatic bile aid synthesis, glucose and lipid metabolism, and insulin and glucose sensitivity
Farnesoid X receptor induces Takeda G-protein receptor 5 cross-talk to regulate bile acid synthesis and hepatic metabolism. Preeti Pathak, et al. J Biol Chem. 2017 Jun 30;292(26):11055-11069. PMC5491788, F9

Mechanisms of intestinal FXR and TGR5 cross-talk in the regulation of GLP-1 secretion, hepatic bile aid synthesis, glucose and lipid metabolism, and insulin and glucose sensitivity. In the liver, the classic bile acid synthesis is initiated by cholesterol 7α-hydroxylase (Cyp7a1 and Cyp8b1 catalyze cholic acid synthesis, and sterol 27-hydroxylase catalyzes steroid side-chain oxidation to synthesize CA and CDCA, which are conjugated to taurine (T)). The alternative pathway is initiated by Cyp27a1 and oxysterol 7α-hydroxylase (Cyp7b1) to synthesize mainly CDCA. INT-767 activates FXR/SHP in hepatocytes to repress Cyp7a1 and Cyp8b1 and stimulate Cyp7b1 and Cyp27a1 expression to improve glucose and lipid metabolism. In intestinal L cells, INT-767 activates FXR, which stimulates TGR5 and prohormone convertase 1/3 (PC1/3) expression. FXR also induces FGF15, which stimulates energy metabolism in brown adipocytes. FGF15 activates hepatic FGFR4/βKlotho signaling to inhibit Cyp7a1 via JNK/ERK1/2 pathway. TGR5 activation stimulates adenylyl cyclase (AC) to increase cAMP, which activates protein kinase A (PKA) and phosphorylates and activates CREB to increase PC1/3 transcription. PC1/3 splices pre-proglucagon to GLP-1. INT-767 increases intracellular [Ca2+] and cAMP activity. INT-767 activation of FXR may depolarize membrane potential by inhibiting KATP channel to stimulate Ca2+ uptake through Ca2+ channels. Ca2+ stimulates GLP-1 secretion from L cells. GLP-1 and FXR stimulate insulin synthesis and secretion from pancreatic β cells.

Candidate Homo sapiens genes, from OCR of the figure and alias matching: CYP27A1, CYP7A1, CYP8B1, CYP7B1, FGFR4
